Relations of Homo sapiens MIR3135B in Comparative Toxicogenomics Database, through Pathway Commons
This database curates links between chemicals and genes. Its gene-to-gene pairs are inferred by rule, often only because both genes are linked to the same chemical, so the cited papers may not show a direct effect.

MIR3135B changes the state of TNF [PMID 35967413].
MIR3135B is affected by diuron [PMID 35967413]; doxorubicin [PMID 26842497]; ochratoxin A [PMID 30428381].